Reaction: H2O + L-Argininic acid <-> NH3 + 2-Hydroxy-5-ureidovaleric acid (SABIO-RK)

Mycoplasma arthritidis: arginine deiminase (EC 3.5.3.6), arcA (Q9RND4). Source: Arginine deiminase from Mycoplasma arthritidis. Structure-activity relationships among substrates and competitive inhibitors (PMID 681336).
  L-Argininic acid + H2O => 2-Hydroxy-5-ureidovaleric acid + NH3; rate law Michaelis-Menten; pH 7.2, 25 °C; concentration(unknown compound) 0.00031 to 0.00186 mg/ml, Km(L-Argininic acid) 0.016 M